Data on one enzyme class from the literature (BRENDA) (part 1 of 3)
Reaction: N4-(beta-N-acetyl-D-glucosaminyl)-L-asparagine + H2O = N-acetyl-beta-D-glucosaminylamine + L-aspartate

Reaction and mechanism:
- N4-(beta-N-acetyl-D-glucosaminyl)-L-asparagine + H2O = N-acetyl-beta-D-glucosaminylamine + L-aspartate (mechanism); Homo sapiens [Saarela 2004a, Risley 2001b]

Natural substrates and products:
- AGA hydrolyzes the beta-N glycosidic linkage between the asparagines residue and the N-acetylglucosamine moiety. The enzyme fails to exhibit any glycopeptide N-glycosidase activity toward entire glycoproteins like fetuin, its activity is restricted to the deglycosylation of free glycosylasparagines like human aspartylglucosaminidase; Asobara tabida [Vinchon 2010]
- aspartylglucosaminuria, a lysosomal storage disease caused by mutation L15R, is enriched in the Finnish population; Homo sapiens [Saarela 2004b]
- enzyme catalyzes the hydrolysis of the N-glycosylic bond between asparagine and N-acetylglucosamine in the catabolism of N-linked glycoproteins; Homo sapiens [Risley 2001b]
- enzyme level in plasma is elevated in congenital disorders of glycosylation type I, CDG I, a defect in biosynthesis or processing of O-linked glycans, overview; Homo sapiens [Jackson 2005]
- glycosylasparaginase protein is synthesized as a single-chain precursor (inhibitor-free precursor) and requires a cis proteolysis of its own main-chain amide bond, splitting it into two subunits. Once autocleaved, the mature glycosylasparaginase with a free amino end exposed at Thr152 becomes active in glycoprotein degradation by binding to and processing its glycoasparagine substrate; Flavobacterium sp. [Wang 2010]
- L-asparagine + H2O -> L-aspartate + NH3; Spodoptera frugiperda [Liu 1996]
- L-asparagine + H2O -> L-aspartate + NH3 (low activity); Elizabethkingia meningoseptica [Tarentino 1993]
- L-asparagine + H2O <=> L-aspartate + NH3 (21% activity compared to N4-(beta-N-acetyl-D-glucosaminyl)-L-asparagine as substrate); Homo sapiens [Noronkoski 1997]
- N-[alpha-D-Man-(1-3)-alpha-D-Man-(1-6)-[alpha-D-Man-(1-2)-alpha-D-Man-(1-2)-alpha-D-Man-(1-3)]-beta-D-Man-(1-4)-beta-D-GlcNAc-(1-4)-beta-D-GlcNAc]-L-aspartate + H2O -> alpha-D-Man-(1-3)-alpha-D-Man-(1-6)-[alpha-D-Man-(1-2)-alpha-D-Man-(1-2)-alpha-D-Man-(1-3)]-beta-D-Man-(1-4)-beta-D-GlcNAc-(1-4)-beta-D-GlcNAc + L-aspartate (fast hydrolysis rate); Elizabethkingia meningoseptica [Tarentino 1993]
- N4-(2-acetamido-2-deoxy-beta-D-glucopyranosyl)-L-asparagine + H2O -> ? (catabolism of N-linked oligosaccharides); Homo sapiens [Risley 2001a]
- N4-(beta-N-acetyl-D-glucosaminyl)-L-asparagine + H2O -> 2-acetamido-1-amino-1,2-dideoxy-beta-D-glucose + L-aspartate; Bos taurus, Spodoptera frugiperda, Rattus sp., Gallus gallus, Mus musculus, Homo sapiens, Sus scrofa [Liu 1996, Tollersrud 1992, Kaartinen 1991a, Kaartinen 1991b, Halila 1991, McGovern 1983, Dugal 1978, Dugal 1977a]
- N4-(beta-N-acetyl-D-glucosaminyl)-L-asparagine + H2O -> 2-acetamido-1-amino-1,2-dideoxy-beta-D-glucose + L-aspartate (belongs to N-terminal nucleophile hydrolase family); Elizabethkingia meningoseptica [Cui 1999]
- N4-(beta-N-acetyl-D-glucosaminyl)-L-asparagine + H2O -> 2-acetamido-1-amino-1,2-dideoxy-beta-D-glucose + L-aspartate (involved in degradation of glycoproteins); Homo sapiens [Saarela 1998, Tikkanen 1996]
- N4-(beta-N-acetyl-D-glucosaminyl)-L-asparagine + H2O -> 2-acetamido-1-amino-1,2-dideoxy-beta-D-glucose + L-aspartate (preferred substrate); Elizabethkingia meningoseptica [Tarentino 1993]
- N4-(beta-N-acetyl-D-glucosaminyl)-L-asparagine + H2O <=> 2-acetamido-1-amino-1,2-dideoxy-beta-D-glucose + L-aspartate (involved in degradation of glycoproteins); Homo sapiens [Noronkoski 1997]
- N4-(beta-N-acetylglucosaminyl)-L-asparagine + H2O -> 2-acetamido-1-amino-1,2-dideoxy-beta-D-glucose + L-aspartate (deficiency in the activity of human GA leads to a lysosomal storage disease aspartylglycosaminuria); Elizabethkingia meningoseptica [Wang 2007]
- N4-(beta-N-acetylglucosaminyl)-L-asparagine + H2O -> N-acetyl-D-glucosaminylamine + L-aspartate; Homo sapiens [Pande 2018, Pande 2019]

Substrates and products:
- enzyme catalyzes the hydrolysis of a variety of asparagine and aspartyl compounds containing a free alpha-carboxyl group and a free alpha-amino group, study of enzyme specificity with 14 substrate analogues where the structure of the aspartyl group is changed, the alpha-carboxyl group is necessary for enzyme activity, but not the alpha-amino group, whose position acts as an anchor in the binding site for the substrate, no substrate: N-acetyl-D-glucosamine, intramolecular autoproteolytic activation reaction; Homo sapiens [Risley 2001a]
- glycosylasparaginase hydrolyzes the N-glycosidic carbohydrate-to-protein linkage region, aspartylglucosamine, to L-aspartic acid and L-amino-N-acetylglucosamine through a reaction mechanism similar to L-asparaginase; Homo sapiens [Kelo 2009]
- processing and activation of aspartylglucosaminidase by autocatalytic cleavage, overview; Homo sapiens [Banning 2017]
- 1-L-beta-aspartamido-(2-acetamido)-1,2-dideoxy-beta-D-galactose + H2O -> L-aspartate + NH3 + 2-acetamido-2-deoxy-beta-D-galactose (low activity); Sus scrofa [Tanaka 1973]
- 1-L-beta-aspartamido-beta-D-galactose + H2O -> L-aspartate + beta-D-galactose + NH3; Sus scrofa [Tanaka 1973]
- 1-L-beta-aspartamido-beta-D-glucose + H2O -> L-aspartate + beta-D-glucose + NH3 (high activity); Sus scrofa [Tanaka 1973]
- 1-L-beta-aspartamido-beta-D-mannose + H2O -> L-aspartate + beta-D-mannose + NH3; Sus scrofa [Tanaka 1973]
- 2-acetamido-1-beta-(L-aspartamido)-1,2-dideoxy-beta-D-glucose + H2O -> 2-acetamido-1-amino-1,2-dideoxy-beta-D-glucose + L-aspartate; Homo sapiens, Sus scrofa [Enomaa 1992, Rip 1992, Tanaka 1973]
- 2-acetamido-1-beta-(L-aspartamido)-1,2-dideoxy-beta-D-glucose + H2O -> 2-acetamido-1-amino-1,2-dideoxy-beta-D-glucose + L-aspartate (complex enzyme system in tissue homogenates); Homo sapiens [Dugal 1977b]
- 2-acetamido-1-beta-(L-aspartamido)-1,2-dideoxy-beta-D-glucose + H2O -> 2-acetamido-1-amino-1,2-dideoxy-beta-D-glucose + L-aspartate (product: additional product: NH3, in equimolar amounts of N-acetylglucosamine and L-aspartate); Sus scrofa [Kohno 1972]
- 2-acetamido-1-beta-(L-aspartamido)-1,2-dideoxy-beta-D-glucose + H2O -> 2-acetamido-1-amino-1,2-dideoxy-beta-D-glucose + L-aspartate (product: no asparaginase activity); Rattus sp. [Mahadevan 1967]
- 2-acetamido-1-beta-(L-aspartamido)-1,2-dideoxy-beta-D-glucose + H2O => 2-acetamido-1-amino-1,2-dideoxy-beta-D-glucose + L-aspartate (2 stages of hydrolysis; product: non-enzymatic degradation of 1-amino-N-acetylglucosamine to NH3 + N-acetyl-beta-D-glucosamine); Gallus gallus [Tarentino 1969]
- 2-acetamido-1-beta-(L-aspartamido)-1,2-dideoxy-D-glucose + H2O -> ?; Homo sapiens [Saarela 2004a]
- aspartic acid beta-(4-nitroanilide) + H2O -> 4-nitroaniline + L-aspartate; Homo sapiens [Pande 2018, Pande 2019]
- L-asparagine + H2O -> L-aspartate + NH3 (poor substrate in kidney); Sus scrofa [Tanaka 1973]
- L-asparagine + H2O => L-aspartate + NH3; Asobara tabida, Leptopilina heterotoma [Coulette 2017]
- L-aspartic acid beta-(7-amido-4-methylcoumarin) + H2O -> 7-amino-4-methylcoumarin + L-aspartate; Homo sapiens [Noronkoski 1997, Mononen 1994]
- L-aspartic acid-b-7-amido-4-methylcoumarin + H2O -> 7-amino-4-methylcoumarin + L-aspartate; Homo sapiens [Mills 2006]
- L-aspartic acid-p-nitrolanilide + H2O -> p-nitroaniline + L-aspartate; Elizabethkingia meningoseptica [Tarentino 1993]
- L-aspartyl-beta-(7-amido-4-methylcoumarin) + H2O => L-aspartic acid + 7-amino-4-methylcoumarin; Asobara tabida, Leptopilina heterotoma [Coulette 2017]
- L-aspartylglucosamine + H2O => L-aspartate + glucosamine; Asobara tabida, Leptopilina heterotoma [Coulette 2017]
- N4-(2-acetamido-2-deoxy-beta-D-glucopyranosyl)-L-asparagine + H2O -> 2-acetamido-2-deoxy-beta-D-glucopyranosylamine + L-asparagine (catalyzes the hydrolysis of the N-glycosylic bond); Homo sapiens [Risley 2001a]
- N4-(beta-N-acetyl-D-glucosaminyl)-L-asparagine + H2O -> 2-acetamido-1-amino-1,2-dideoxy-beta-D-glucose + L-aspartate; Homo sapiens [Kelo 2009]
- N4-(beta-N-acetyl-D-glucosaminyl)-L-asparagine + H2O -> N-acetyl-beta-D-glucosaminylamine + L-aspartate; Elizabethkingia meningoseptica [Wang 2007]
- N4-(beta-N-acetyl-D-glucosaminyl)-L-asparagine + H2O -> N-acetyl-beta-D-glucosaminylamine + L-aspartate (Thr-206 is the N-terminal nucleophile that acts as catalytic residue, Thr-206 is stabilized by hydrogen bonds from Ser-72 and Thr-224, enzyme structure); Homo sapiens [Saarela 2004a]
- N4-(beta-N-acetyl-D-glucosaminyl)-L-asparagine + H2O -> N-acetyl-beta-D-glucosaminylamine + L-aspartate (active site structure); Elizabethkingia meningoseptica [Qian 2003]
- N4-(beta-N-acetyl-D-glucosaminyl)-L-asparagine + H2O -> N-acetyl-beta-D-glucosaminylamine + L-aspartate (enzyme catalyzes the hydrolysis of the N-glycosylic bond between asparagine and N-acetylglucosamine, mechanism involving formation of a tetra-hedral high-energy intermediate, presence of a second binding site that may recognize substituted acetamido groups); Homo sapiens [Risley 2001b]
- N4-(beta-N-acetylglucosaminyl)-L-asparagine + H2O -> N-acetyl-D-glucosaminylamine + L-aspartate; Asobara tabida [Vinchon 2010]
- ovalbumin + H2O -> L-aspartate + ?; Sus scrofa [Kohno 1972]
- ovalbumin glycopeptide + H2O -> L-aspartate + ? (intermediate activity); Gallus gallus [Tarentino 1969]
- ribonuclease B glycopeptide + H2O -> L-aspartate + ? (poor substrate, more activity with the pure glycopeptide); Gallus gallus [Tarentino 1969]
- sialo-transferrin + H2O -> L-aspartate + ? (intermediate activity); Gallus gallus [Tarentino 1969]
- Taka-amylase + H2O -> L-aspartate + ?; Sus scrofa [Kohno 1972]

Activators (+):
- autoproteolytic activation, mechanism; Elizabethkingia meningoseptica [Qian 2003]
- intramolecular autoproteolytic activation reaction; Homo sapiens [Risley 2001a, Risley 2001b]
- intramolecular autoproteolytic activation with Gly-258 playing an important structural role, molecular activation mechanism; Homo sapiens [Saarela 2004a]
- processing and activation of aspartylglucosaminidase by autocatalytic cleavage, overview; Homo sapiens [Banning 2017]
- cystathionine (20% activation at 5 mM); Homo sapiens [Dugal 1978]
- isoleucine (20% activation at 5 mM); Homo sapiens [Dugal 1978]
- methionine (26% activation at 5 mM); Homo sapiens [Dugal 1978]

Inhibitors (-):
- no inhibiton ba 5 mM L-glutamine; Leptopilina heterotoma [Coulette 2017]
- no inhibiton by 5 mM L-glutamine; Asobara tabida [Coulette 2017]
- not inhibited by L-cysteine; Homo sapiens [Risley 2001b]
- 2-mercaptoethanol (90% inhibition at 0.1%, v/v); Homo sapiens [Enomaa 1992]
- 3-hydroxybutanone (competitive inhibition, Ki: 4.1 mM); Homo sapiens [Dugal 1978]
- 3-phosphono-DL-2-aminopropionic acid (phosphono transition state mimic, competitive inhibitor); Homo sapiens [Risley 2001b]
- 5-Diazo-4-oxo-L-norvaline; Homo sapiens [Noronkoski 1997]
- 5-Diazo-4-oxo-L-norvaline (complete inactivation at 0.2 mM within 30 min); Elizabethkingia meningoseptica [Tarentino 1993]
- 5-Diazo-4-oxo-L-norvaline (irreversible inhibition, Ki: 0.08 mM, competitively protected by its natural substrate); Homo sapiens [Kaartinen 1991b]
- 5-Diazo-4-oxo-L-norvaline (non-competitive inhibition, Ki: 0.0095 mM, protection by its natural substrate); Gallus gallus [Tarentino 1969]
- acetate (slight inhibition at 3.2 mM); Rattus sp. [Mahadevan 1967]
- aspartic acid (40% inhibition at 1 mM); Sus scrofa [Kohno 1972]
- Aspartylaniline (competitive inhibition); Sus scrofa [Tanaka 1973]
- Aspartylcyclohexylamine (competitive inhibition); Sus scrofa [Tanaka 1973]
- bafilomycin A1; Aurelia aurita [Banning 2017]
- Chloroquine; Aurelia aurita [Banning 2017]
- Cu2+; Sus scrofa [Kohno 1972]
- Cu2+ (37% inhibition at 1 mM); Homo sapiens [Dugal 1977a]
- Cu2+ (50% inhibition at 1 mM); Rattus sp. [Mahadevan 1967]
- EDTA (50% inhibition at 1 mM); Sus scrofa [Kohno 1972]
- glycine (binding mode); Elizabethkingia meningoseptica [Qian 2003]
- glycine (reversible inhibitor); Flavobacterium sp. [Wang 2010]
- L-2-bromosuccinic acid (competitive inhibitor); Homo sapiens [Risley 2001b]
- L-2-chlorosuccinic acid (competitive inhibitor); Homo sapiens [Risley 2001b]
- L-2-methylsuccinic acid (competitive inhibitor); Homo sapiens [Risley 2001b]
- L-asparagine (competitive inhibition, Ki: 0.454 mM); Homo sapiens [Noronkoski 1997]
- L-asparagine (competitively inhibits the hydrolysis of aspartylglucosamine, 40-45% inhibition at 2 mM); Asobara tabida, Leptopilina heterotoma [Coulette 2017]
- L-aspartic acid (competitive inhibitor); Homo sapiens [Risley 2001b]
- L-cysteic acid (sulfo transition state mimic, competitive inhibitor); Homo sapiens [Risley 2001b]
- Mn2+; Sus scrofa [Kohno 1972]
- Mn2+ (13% inhibition at 1 mM); Homo sapiens [Dugal 1977a]
- N-(2-acetamido-2-deoxy-beta-D-glucopyranosyl)bromoacetamide (substrate analogue, noncompetitive inhibitor); Homo sapiens [Risley 2001b]
- N-(2-acetamido-2-deoxy-beta-D-glucopyranosyl)chloroacetamide (substrate analogue, noncompetitive inhibitor); Homo sapiens [Risley 2001b]
- N-acetylcysteine (47% inhibition at 5 mM); Homo sapiens [Dugal 1977a]
- N-acetylcysteine (non-competitive inhibition, Ki: 3.2 mM); Homo sapiens [Dugal 1978]
- N1-(2-acetamido-2-deoxy-beta-D-glucopyranosyl)glycinamide (substrate analogue, noncompetitive inhibitor); Homo sapiens [Risley 2001b]
- Ni2+; Sus scrofa [Kohno 1972]
- Ni2+ (13% inhibition at 1 mM); Homo sapiens [Dugal 1977a]
- Ni2+ (50% inhibition at 1 mM); Rattus sp. [Mahadevan 1967]
- p-chloromercuribenzoate (50% inhibition at 1 mM); Rattus sp. [Mahadevan 1967]
- SDS (complete inhibition at 0.1%, w/v); Elizabethkingia meningoseptica [Tarentino 1993]
- SDS (decreasing activity only after heating above 60°C in the presence of 0.1-0.5% SDS, w/v); Homo sapiens [Enomaa 1992]
- succinic acid (competitive inhibitor); Homo sapiens [Risley 2001b]
- Zn2+; Sus scrofa [Kohno 1972]
- Zn2+ (16% inhibition at 1 mM); Homo sapiens [Dugal 1977a]

Ki:
- 0.454 mM for L-asparagine (competitive inhibition); Homo sapiens [Noronkoski 1997]
- 0.56 mM for N-(2-acetamido-2-deoxy-beta-D-glucopyranosyl)bromoacetamide (pH 5.8, 37°C); Homo sapiens [Risley 2001b]
- 0.6 mM for L-aspartic acid (pH 5.8, 37°C); Homo sapiens [Risley 2001b]
- 0.64 mM for N-(2-acetamido-2-deoxy-beta-D-glucopyranosyl)chloroacetamide (pH 5.8, 37°C); Homo sapiens [Risley 2001b]
- 0.7 mM for L-2-methylsuccinic acid (pH 5.8, 37°C); Homo sapiens [Risley 2001b]
- 0.75 mM for N1-(2-acetamido-2-deoxy-beta-D-glucopyranosyl)glycinamide (pH 5.8, 37°C); Homo sapiens [Risley 2001b]
- 0.9 mM for 3-phosphono-DL-2-aminopropionic acid (pH 5.8, 37°C); Homo sapiens [Risley 2001b]
- 1 mM for Cu2+; Rattus sp. [Mahadevan 1967]
- 1 mM for EDTA; Sus scrofa [Kohno 1972]
- 1 mM for p-chloromercuribenzoate; Rattus sp. [Mahadevan 1967]
- 1.4 mM for L-cysteic acid (pH 5.8, 37°C); Homo sapiens [Risley 2001b]
- 2.7 mM for L-2-bromosuccinic acid (pH 5.8, 37°C); Homo sapiens [Risley 2001b]
- 5 mM for succinic acid (pH 5.8, 37°C); Homo sapiens [Risley 2001b]
- 7.7 mM for L-2-chlorosuccinic acid (pH 5.8, 37°C); Homo sapiens [Risley 2001b]

KM:
- kinetics; Asobara tabida, Leptopilina heterotoma [Coulette 2017]
- kinetics of mutant T203I and wild-type enzymes, the specificity constant (kcat/Km) of mutant T203I is decreased by more than 300fold when compared to the wild-type enzyme; Homo sapiens [Pande 2018]
- 0.0449 mM for L-aspartyl-beta-(7-amido-4-methylcoumarin) (pH 8.0, temperature not specified in the publication, recombinant enzyme); Leptopilina heterotoma [Coulette 2017]
- 0.05 mM for 1-L-beta-aspartamido-(2-acetamido)-1,2-dideoxy-beta-D-glucose; Gallus gallus [Tarentino 1969]
- 0.059 mM for 1-L-beta-aspartamido-(2-acetamido)-1,2-dideoxy-beta-D-glucose; Rattus sp. [Mahadevan 1967]
- 0.0742 mM for L-aspartyl-beta-(7-amido-4-methylcoumarin) (pH 8.0, temperature not specified in the publication, recombinant enzyme); Asobara tabida [Coulette 2017]
- 0.09 mM for N4-(beta-N-acetyl-D-glucosaminyl)-L-asparagine; Homo sapiens [Kaartinen 1991a]
- 0.09 mM for N4-(beta-N-acetylglucosaminyl)-L-asparagine (recombinant wild-type enzyme, pH 7.5, 37°C); Homo sapiens [Pande 2019]
- 0.11 mM for N4-(beta-N-acetyl-D-glucosaminyl)-L-asparagine; Homo sapiens [Kaartinen 1991b]
- 0.116 mM for N4-(beta-N-acetyl-D-glucosaminyl)-L-asparagine; Homo sapiens [Risley 2001b]
- 0.143 mM for 2-acetamido-1-beta-(L-aspartamido)-1,2-dideoxy-D-glucose (pH 7, 37°C, purified wild-type AGA); Homo sapiens [Saarela 2004a]
- 0.16 mM for N4-(beta-N-acetyl-D-glucosaminyl)-L-asparagine (at 37°C and pH 7.7, pH- and temperature dependend); Homo sapiens [Dugal 1977a]
- 0.166 mM for N4-(beta-N-acetylglucosaminyl)-L-asparagine (mutant T203I, pH 7.5, 37°C); Homo sapiens [Pande 2019]
- 0.208 mM for N4-(beta-N-acetyl-D-glucosaminyl)-L-asparagine; Homo sapiens [Noronkoski 1997]
- 0.26 mM for N4-(beta-N-acetylglucosaminyl)-L-asparagine (mutant T99K, pH 7.5, 37°C); Homo sapiens [Pande 2019]
- 0.4 mM for 2-acetamido-1-N-(4-L-aspartyl)-2-deoxy-beta-D-glycopyranosylamine (for amidase-3); Sus scrofa [Kohno 1972]
- 0.444 mM for 2-acetamido-1-beta-(L-aspartamido)-1,2-dideoxy-D-glucose (pH 7, 37°C, wild-type AGA); Homo sapiens [Saarela 2004a]
- 0.538 mM for N4-(beta-N-acetyl-D-glucosaminyl)-L-asparagine (at pH 7.5 and 37°C); Homo sapiens [Kelo 2009]
- 0.64 mM for 2-acetamido-1-N-(4-L-aspartyl)-2-deoxy-beta-D-glycopyranosylamine (amidase-1 and amidase-2, value depending on enzyme concentration); Sus scrofa [Kohno 1972]
- 0.66 mM for L-asparagine; Homo sapiens [Noronkoski 1997]
- 0.77 mM for ovalbumin; Sus scrofa [Kohno 1972]
- 0.88 mM for N4-(beta-N-acetyl-D-glucosaminyl)-L-asparagine; Spodoptera frugiperda [Liu 1996]
- 1 mM for 1-L-beta-aspartamido-(2-acetamido)-1,2-dideoxy-beta-D-galactose; Sus scrofa [Tanaka 1973]
- 1 mM for 1-L-beta-aspartamido-(2-acetamido)-1,2-dideoxy-beta-D-glucose; Sus scrofa [Tanaka 1973]
- 1.188 mM for L-asparagine (pH 8.0, temperature not specified in the publication, recombinant enzyme); Leptopilina heterotoma [Coulette 2017]
- 1.25 mM for N4-(beta-N-acetyl-D-glucosaminyl)-L-asparagine; Homo sapiens [McGovern 1983]
- 10.8 mM for 1-L-beta-aspartamido-beta-D-galactose; Sus scrofa [Tanaka 1973]
- 12.1 mM for L-asparagine; Sus scrofa [Tanaka 1973]
- 14 mM for 1-L-beta-aspartamido-(2-acetamido)-1,2-dideoxy-beta-D-galactose; Sus scrofa [Tanaka 1973]
- 2.5 mM for N4-(beta-N-acetyl-D-glucosaminyl)-L-asparagine; Homo sapiens [Tikkanen 1996]
- 4.051 mM for L-asparagine (pH 8.0, temperature not specified in the publication, recombinant enzyme); Asobara tabida [Coulette 2017]
- 5.7 mM for 1-L-beta-aspartamido-beta-D-mannose; Sus scrofa [Tanaka 1973]

kcat:
- 0.00015 s-1 for N4-(beta-N-acetyl-D-glucosaminyl)-L-asparagine (mutant enzyme T152C); Elizabethkingia meningoseptica [Wang 2007]
- 0.00015 s-1 for N4-(beta-N-acetyl-D-glucosaminyl)-L-asparagine (mutant with T152C); Elizabethkingia meningoseptica [Wang 2007]
- 0.08 s-1 for N4-(beta-N-acetylglucosaminyl)-L-asparagine (mutant T203I, pH 7.5, 37°C); Homo sapiens [Pande 2019]
- 14.18 s-1 for N4-(beta-N-acetylglucosaminyl)-L-asparagine (recombinant wild-type enzyme, pH 7.5, 37°C); Homo sapiens [Pande 2019]
- 16 s-1 for N4-(beta-N-acetyl-D-glucosaminyl)-L-asparagine (native enzyme); Elizabethkingia meningoseptica [Wang 2007]
- 16 s-1 for N4-(beta-N-acetyl-D-glucosaminyl)-L-asparagine (wild type enzyme); Elizabethkingia meningoseptica [Wang 2007]
- 5.93 s-1 for N4-(beta-N-acetylglucosaminyl)-L-asparagine (mutant T99K, pH 7.5, 37°C); Homo sapiens [Pande 2019]

kcat/KM:
- 0.482 mM-1 s-1 for N4-(beta-N-acetylglucosaminyl)-L-asparagine (mutant T203I, pH 7.5, 37°C); Homo sapiens [Pande 2019]
- 157.6 mM-1 s-1 for N4-(beta-N-acetylglucosaminyl)-L-asparagine (recombinant wild-type enzyme, pH 7.5, 37°C); Homo sapiens [Pande 2019]
- 22.8 mM-1 s-1 for N4-(beta-N-acetylglucosaminyl)-L-asparagine (mutant T99K, pH 7.5, 37°C); Homo sapiens [Pande 2019]

Specific activity:
- 0.003 µmol/min/mg; Gallus gallus, Mus musculus, Homo sapiens, Sus scrofa, Bos taurus, Rattus sp. [Tollersrud 1992]
- 0.02 µmol/min/mg (in serum); Sus scrofa [Tanaka 1973]
- 0.02 µmol/min/mg (in serum and plasma); Homo sapiens [Mononen 1994]
- 0.21 µmol/min/mg (before heat treatment); Homo sapiens [Dugal 1977a]
- 0.24 µmol/min/mg (in lymphocytes); Homo sapiens [Mononen 1994]
- 0.34 µmol/min/mg; Homo sapiens [Noronkoski 1997]
- 0.72 µmol/min/mg; Homo sapiens [Dugal 1977b]
- 0.72 µmol/min/mg (after heat treatment at 60°C for 10 min); Homo sapiens [Dugal 1977a]
- 1.55 µmol/min/mg; Sus scrofa [Kohno 1972]
- 2.1 µmol/min/mg; Spodoptera frugiperda [Liu 1996]
- 2.2 µmol/min/mg; Homo sapiens [Kaartinen 1991b]
- 20 µmol/min/mg; Homo sapiens [McGovern 1983]
- 25 µmol/min/mg; Elizabethkingia meningoseptica [Tarentino 1993]
- 3 µmol/min/mg; Homo sapiens [Kaartinen 1991a]
- 4.12 µmol/min/mg; Homo sapiens [Halila 1991]
- 6.6-6.8 µmol/min/mg; Rattus sp. [Mahadevan 1967]

Function:
- AGA belongs to the group of so-called N-terminal nucleophile (NTN) hydrolases, as the free alpha-amino group of Thr206 is involved in the catalysis as the base, whereas the OH group of Thr206 functions as a nucleophile during the catalysis; Homo sapiens [Banning 2017]
- residue T206 is essential for enzyme catalysis and autocatalytic activation, and the W34, R234 and D237 residues, involved in substrate binding, are conserved. Homology structure modeling, structure comparisons, overview; Leptopilina heterotoma [Coulette 2017]
- residues T206 residue, essential for enzyme catalysis and autocatalytic activation, and the W34, R234 and D237 residues, involved in substrate binding, are conserved. Homology structure modeling, structure comparisons, overview; Asobara tabida [Coulette 2017]
- structure comparison of mutant T203I with the wild-type enzyme; Homo sapiens [Pande 2018]
- a surface loop blocks the catalytic center of the mature hydrolase, autoproteolysis is therefore required to remove this P loop and open up the hydrolase center. Structures of the precursor and the mature form are found in a single crystal, structure comparisons, overview; Elizabethkingia miricola [Sui 2014]
- evolution (belongs to the group of so-called N-terminal nucleophile (NTN) hydrolases. The members of the NTN hydrolase family, which in addition to AGA also include, e.g., the proteasome beta-subunit and penicillin acylase, show very little similarity at the amino acid sequence level, but they exhibit a highly similar folded structure); Homo sapiens [Banning 2017]
- evolution (molecular phylogenetic analysis of aspartylglucosaminidases); Aurelia aurita [Banning 2017]
- evolution (the venom AGAs have a similar domain organization as mammalian AGAs. They share key residues for autocatalysis and activity, and the mature alpha- and beta-subunits also form an (alphabeta)2 structure in solution. Only one of the AGAs subunits, the beta for LhAGA, is glycosylated instead of the two subunits for lysosomal human AGA (hAGA)); Leptopilina heterotoma [Coulette 2017]
- evolution (the venom AGAs have a similar domain organization as mammalian AGAs. They share with them key residues for autocatalysis and activity, and the mature alpha- and beta-subunits also form an (alphabeta)2 structure in solution. Only one of the AGAs subunits (alpha for AtAGA) is glycosylated instead of the two subunits for lysosomal human AGA (hAGA)); Asobara tabida [Coulette 2017]
- malfunction (aspartylglucosaminuria (AGU) is an inherited disease caused by mutations in a lysosomal amidase called aspartylglucosaminidase (AGA) or glycosylasparaginase. This disorder results in an accumulation of glycoasparagines in the lysosomes of virtually all cell types, with severe clinical symptoms affecting the central nervous system, skeletal abnormalities, and connective tissue lesions. Many AGU mutations remain as dimers but cannot undergo autoproteolysis and thus lack amidase activity for digesting glycoasparagines); Homo sapiens [Pande 2019]
- malfunction (aspartylglycosaminuria is a lysosomal storage disease caused by deficient activity of glycosylasparaginase); Mus musculus [Dunder 2010]
- malfunction (defects in the AGA gene result in a lysosomal storage disorder, aspartylglucosaminuria (AGU), that manifests mainly as progressive mental retardation. A number of AGU missense mutations have been identified that result in reduced AGA activity. Human variants contain either Ser or Thr in position 149, and Thr149 AGA, which is the rare variant, can be considered as a neutral or benign variant. AGU mutations result in reduced AGA activity in patient cells. Mutations in the AGA gene result in aspartylglucosaminuria (AGU, OMIM 208400), a lysosomal storage disorder that is characterized by progressive loss of intellectual capabilities and some skeletal abnormalities. AGU patients are born seemingly normal, but the progressive course of the disease manifests in, e.g., developmental delay, loss of speech and coarse facial features early in childhood. In adulthood, most AGU patients are severely retarded and require special care); Homo sapiens [Banning 2017]
- malfunction (deficiency of the enzyme causes accumulation of glycoasparagines in lysosomes of cells, resulting in a genetic condition called aspartylglucosaminuria (AGU). AGU is a lysosomal storage disorder caused by defects of the hydrolase glycosylasparaginase. AGU mutations impair autoproteolysis of GA precursor and/or impair its hydrolase activity in lysosomes. This deficiency results in progressive mental decline of the patients, and leads to a lifelong condition affecting patient's appearance, cognition, adaptive skills, physical growth, personality, anatomical structure, and health. Early indicators of AGU include growth spurts in infants and the development of macrocephalia associated to hernias and respiratory infections); Homo sapiens [Pande 2018]
- malfunction (lysosomal acidification inhibitors, chloroquine or bafilomycin A1, disturb medusa morphogenesis at the oral end, suggesting involvement of lysosomal hydrolases in strobilation); Aurelia aurita [Banning 2017]
- malfunction enzyme point mutation G172D inactivates the enzyme and causes the genetic disease aspartylglucosaminuria, a lysosomal storage disease due to metabolic disorder of lysosomes to digest Asn-linked glycoproteins, structural basis, overview; Elizabethkingia miricola [Sui 2014]
- physiological function (aspartylglucosaminidase (AGA) is a lysosomal hydrolase that participates in the breakdown of glycoproteins); Homo sapiens [Banning 2017]
- physiological function (once AGAs are injected into the larvae of the Drosophila melanogaster host, the asparaginase activity may play a role in modulating their physiology); Asobara tabida, Leptopilina heterotoma [Coulette 2017]
- physiological function (the enzyme is involved in protein degradation by cleaving Asn-linked glycoproteins in lysosomes. During the metabolic turnover of Asn-linked glycoproteins, autocleaved enzyme hydrolyzes glycoasparagine N4-(beta-N-acetylglucosaminyl)-L-asparagine (NAcGlc-Asn) that connects a carbohydrate to the side chain of an asparagine); Homo sapiens [Pande 2018]
- physiological function (the enzyme is is involved in protein degradation by catabolizing Asn-linked glycoproteins in lysosomes); Homo sapiens [Pande 2019]
- physiological function (the life cycle of the moon jellyfish, Aurelia aurita, alternates between a benthic asexual polyp stage and a planktonic sexual medusa (jellyfish) stage. Transition from polyp to medusa is called strobilation. Aspartylglucosaminidase (AGA), a lysosomal hydrolase, is upregulated during strobilation); Aurelia aurita [Banning 2017]

Enzyme: EC 3.5.1.26: N4-(beta-N-acetylglucosaminyl)-L-asparaginase.
Class: Hydrolases > Acting on carbon-nitrogen bonds, other than peptide bonds > In linear amides
Synonyms: More, aspartylglucosylamine deaspartylase, aspartylglucosylaminase, aspartylglucosaminidase, aspartylglycosylamine amidohydrolase, N-aspartyl-beta-glucosaminidase, glucosylamidase, beta-aspartylglucosylamine amidohydrolase, glycosylasparaginase, glycoasparaginase, 1-aspartamido-beta-N-acetylglucosamine amidohydrolase, 4-L-aspartylglucosylamine amido hydrolase, amidase-1, amidase-2, amidase-3, AGA, N4-(N-acetyl-beta-glucosaminyl)-L-asparagine amidase, GA, AtAGA, LhAGA
BRENDA pathways: aspartate and asparagine metabolism
KEGG pathways: Alanine, aspartate and glutamate metabolism; Biosynthesis of secondary metabolites; Cyanoamino acid metabolism
MetaCyc pathways: L-asparagine degradation I; L-asparagine degradation III (mammalian); superpathway of L-aspartate and L-asparagine biosynthesis
Protein:
- Homo sapiens, Elizabethkingia meningoseptica, Bos taurus, Rattus sp., Spodoptera frugiperda, Gallus gallus, Mus musculus, Sus scrofa, Flavobacterium sp. [Noronkoski 1997, Saarela 1998, Cui 1999, Liu 1996, Tikkanen 1996, Park 1996, Mononen 1994, Tarentino 1993, Enomaa 1992, Rip 1992, Tollersrud 1992, Kaartinen 1991a, Kaartinen 1991b, Halila 1991, McGovern 1983, Dugal 1978, Dugal 1977a, Dugal 1977b, Tarentino 1969, Mahadevan 1967, Tanaka 1973, Kohno 1972, Risley 2001a, Risley 2001b, Qian 2003]
- further papers [Jackson 2005, Wang 2007, Mills 2006, Dunder 2010, Kelo 2009, Wang 2010]
- clonal polyp strains established from adult female Aurelia jellyfish captured in the Seto Inland Sea; Aurelia aurita [Banning 2017]
- A0A141NXG8 (from populations collected in Gotheron (France)); Leptopilina heterotoma [Coulette 2017]
- AGA (P20933); Homo sapiens [Saarela 2004a, Pande 2018, Pande 2019]
- AGA (P20933) (AGA; gene AGA); Homo sapiens [Saarela 2004b]
- AGA (P20933) (Finnish population); Homo sapiens [Banning 2017]
- D0V0N4; Asobara tabida [Vinchon 2010]
- D0V0N4 (from populations collected in Sainte-Foy-les-Lyon (France)); Asobara tabida [Coulette 2017]

References:
[Noronkoski 1997] Noronkoski, T.; Stoineva, I.B.; Petkov, D.D.; Mononen, I. Recombinant human glycosylasparaginase catalyzes hydrolysis of L-asparagine (1997), FEBS Lett., 412, 149-152.
[Saarela 1998] Saarela, J.; Laine, M.; Tikkanen, R.; Oinonen, C.; Jalanko, A.; Rouvinen, J.; Peltonen, L. Activation and oligomerization of aspartylglucosaminidase (1998), J. Biol. Chem., 273, 25320-25328.
[Cui 1999] Cui, T.; Liao, P.H.; Guan, C.; Guo, H.C. Purification and crystallization of precursors and autoprocessed enzymes of Flavobacterium glycosylasparaginase: an N-terminal nucleophile hydrolase (1999), Acta Crystallogr. Sect. D, 55, 1961-1964.
[Liu 1996] Liu, Y.; Dunn, G.S.; Aronson, N.N. Purification, biochemistry and molecular cloning of an insect glycosylasparaginase from Spodoptera frugiperda (1996), Glycobiology, 6, 527-536.
[Tikkanen 1996] Tikkanen, R.; Riikonen, A.; Oinonen, C.; Rouvinen, J.; Peltonen, L. Functional analyses of active site residues of human lysosomal aspartylglucosaminidase: implications for catalytic mechanism and autocatalytic activation (1996), EMBO J., 15, 2954-2960.
[Park 1996] Park, H.; Vettese-Dadey, M.; Aronson, N.N. Glycosylation and phosphorylation of lysosomal glycosylasparaginase (1996), Arch. Biochem. Biophys., 328, 73-77.
[Mononen 1994] Mononen, I.; Mononen, T.; Ylikangas, P.; Kaartinen, V.; Savolainen, K. Enzymatic diagnosis of aspartylglycosaminuria by fluorometric assay of glycosylasparaginase in serum, plasma, or lymphocytes (1994), Clin. Chem., 40, 385-388.
[Tarentino 1993] Tarentino, A.L.; Plummer, T.H. The first demonstration of a prokaryotic glycosylasparaginase (1993), Biochem. Biophys. Res. Commun., 197, 179-186.
[Enomaa 1992] Enomaa, N.; Heiskanen, T.; Halila, R.; Sormunen, R.; Seppälä, R.; Vihinen, M.; Peltonen, L. Human aspartylglucosaminidase (1992), Biochem. J., 286, 613-618.
[Rip 1992] Rip, J.W.; Coulter-Mackie, M.B.; Rupar, C.A.; Gordon, B.A. Purification and structure of human liver aspartylglucosaminidase (1992), Biochem. J., 288, 1005-1010.
[Tollersrud 1992] Tollersrud, O.K.; Aronson, N. Comparison of liver glycosylasparaginases from six vertebrates (1992), Biochem. J., 282, 891-897.
[Kaartinen 1991a] Kaartinen, V. Glycoasparaginase in human urine (1991), Biochim. Biophys. Acta, 1097, 28-30.
[Kaartinen 1991b] Kaartinen, V.; Williams, J.C.; Tomich, J.; Yates, J.R.; Hood, L.E.; Mononen, I. Glycosasparaginase from human leukocytes (1991), J. Biol. Chem., 266, 5860-5869.
[Halila 1991] Halila, R.; Baumann, M.; Ikonen, E.; Enomaa, N.; Peltonen, L. Human leucocyte aspartylglucosaminidase (1991), Biochem. J., 276, 251-256.
[McGovern 1983] McGovern, M.M.; Aula, P.; Desnick, R.J. Purification and properties of human hepatic aspartylglucosaminidase (1983), J. Biol. Chem., 258, 10743-10747.
[Dugal 1978] Dugal, B. Effect of different compounds on 1-aspartamido-beta-N-acetylglucosamine amidohydrolase from human liver (1978), Biochem. J., 171, 799-802.
[Dugal 1977a] Dugal, B.; Stromme, J. Purification and some properties of 1-aspartamido-beta-N-acetylglucosamine amidohydrolase from human liver (1977), Biochem. J., 165, 497-502.
[Dugal 1977b] Dugal, B. Measurement of 1-aspartamido-beta-N-acetylglucosamine amidohydrolase activity in human tissues (1977), Biochem. J., 163, 9-14.
[Tarentino 1969] Tarentino, A.I.; Maley, F. The purification and properties of a beta-aspartyl N-acetylglucosylamine amidohydrolase from hen oviduct (1969), Arch. Biochem. Biophys., 130, 295-303.
[Mahadevan 1967] Mahadevan, S.; Tappel, A.L. beta-Aspartylglucosylamine amido hydrolase of rat liver and kidney (1967), J. Biol. Chem., 242, 4568-4578.
[Tanaka 1973] Tanaka, M.; Kohno, M.; Yamashina, I. Specificity studies of 4-L-aspartylglycosylamine amido hydrolase (1973), J. Biochem., 73, 1285-1289.
[Kohno 1972] Kohno, M.; Yamashina, I. Purification and properties of 4-L-aspartylglycosylamine amidohydrolase from hog kidney (1972), Biochim. Biophys. Acta, 258, 600-617.
[Risley 2001a] Risley, J.M.; Huang, D.H.; Kaylor, J.J.; Malik, J.J.; Xia, Y.Q.; York, W.M. Glycosylasparaginase activity requires the alpha-carboxyl group, but not the alpha-amino group, on N(4)-(2-acetamido-2-deoxy-beta-D-glucopyranosyl)-L-asparagine (2001), Arch. Biochem. Biophys., 391, 165-170.
[Saarela 2004a] Saarela, J.; Oinonen, C.; Jalanko, A.; Rouvinen, J.; Peltonen, L. Autoproteolytic activation of human aspartylglucosaminidase (2004), Biochem. J., 378, 363-371.
[Risley 2001b] Risley, J.M.; Huang, D.H.; Kaylor, J.J.; Malik, J.J.; Xia, Y.Q. Glycosylasparaginase inhibition studies: competitive inhibitors, transition state mimics, noncompetitive inhibitors (2001), J. Enzyme Inhib., 16, 269-274.
[Qian 2003] Qian, X.; Guan, C.; Guo, H.C. A dual role for an aspartic acid in glycosylasparaginase autoproteolysis (2003), Structure, 11, 997-1003.
[Saarela 2004b] Saarela, J.; von Schantz, C.; Peltonen, L.; Jalanko, A. A novel aspartylglucosaminuria mutation affects translocation of aspartylglucosaminidase (2004), Hum. Mutat., 24, 350-351.
[Jackson 2005] Jackson, M.; Clayton, P.; Grunewald, S.; Keir, G.; Mills, K.; Mills, P.; Winchester, B.; Worthington, V.; Young, E. Elevation of plasma aspartylglucosaminidase is a useful marker for the congenital disorders of glycosylation type I (CDG I) (2005), J. Inherit. Metab. Dis., 28, 1197-1198.
[Wang 2007] Wang, Y.; Guo, H.C. Crystallographic snapshot of a productive glycosylasparaginase-substrate complex (2007), J. Mol. Biol., 366, 82-92.
[Mills 2006] Mills, K.; Mills, P.; Jackson, M.; Worthington, V.; Beesley, C.; Mann, A.; Clayton, P.; Grunewald, S.; Keir, G.; Young, L.; Langridge, J.; Mian, N.; Winchester, B. Diagnosis of congenital disorders of glycosylation type-I using protein chip technology (2006), Proteomics, 6, 2295-2304.
[Vinchon 2010] Vinchon, S.; Moreau, S.J.; Drezen, J.M.; Prevost, G.; Cherqui, A. Molecular and biochemical analysis of an aspartylglucosaminidase from the venom of the parasitoid wasp Asobara tabida (Hymenoptera: Braconidae) (2010), Insect Biochem. Mol. Biol., 40, 38-48.
[Dunder 2010] Dunder, U.; Valtonen, P.; Kelo, E.; Mononen, I. Early initiation of enzyme replacement therapy improves metabolic correction in the brain tissue of aspartylglycosaminuria mice (2010), J. Inherit. Metab. Dis., 33, 611-617.
[Kelo 2009] Kelo, E.; Noronkoski, T.; Mononen, I. Depletion of L-asparagine supply and apoptosis of leukemia cells induced by human glycosylasparaginase (2009), Leukemia, 23, 1167-1171.
[Wang 2010] Wang, Y.; Guo, H.C. Crystallographic snapshot of glycosylasparaginase precursor poised for autoprocessing (2010), J. Mol. Biol., 403, 120-130.
[Sui 2014] Sui, L.; Lakshminarasimhan, D.; Pande, S.; Guo, H.C. Structural basis of a point mutation that causes the genetic disease aspartylglucosaminuria (2014), Structure, 22, 1855-1861.
[Pande 2018] Pande, S.; Bizilj, W.; Guo, H.C. Biochemical and structural insights into an allelic variant causing the lysosomal storage disorder - aspartylglucosaminuria (2018), FEBS Lett., 592, 2550-2561 .
[Banning 2017] Banning, A.; Koenig, J.F.; Gray, S.J.; Tikkanen, R. Functional analysis of the Ser149/Thr149 variants of human aspartylglucosaminidase and optimization of the coding sequence for protein production (2017), Int. J. Mol. Sci., 18, 706 .
[Coulette 2017] Coulette, Q.; Lemauf, S.; Colinet, D.; Prevost, G.; Anselme, C.; Poirie, M.; Gatti, J.L. Biochemical characterization and comparison of aspartylglucosaminidases secreted in venom of the parasitoid wasps Asobara tabida and Leptopilina heterotoma (2017), PLoS ONE, 12, e0181940 .
[Pande 2019] Pande, S.; Guo, H.C. The T99K variant of glycosylasparaginase shows a new structural mechanism of the genetic disease aspartylglucosaminuria (2019), Protein Sci., 28, 1013-1023 .